Formaldehyde Oxidation

ModelSEED biochemistry holds 35 reactions in this class.

Broader classes: C1 Compound Utilization and Assimilation; Degradation/Utilization/Assimilation

Pathways whose reactions all fall in this class (9):
- D-sorbitol biosynthesis I (3 reactions)
- formaldehyde oxidation I (9 reactions)
- formaldehyde oxidation II (glutathione-dependent) (5 reactions)
- formaldehyde oxidation III (mycothiol-dependent) (3 reactions)
- formaldehyde oxidation IV (thiol-independent) (1 reactions)
- formaldehyde oxidation V (bacillithiol-dependent) (3 reactions)
- formaldehyde oxidation VI (H4MPT pathway) (6 reactions)
- formaldehyde oxidation VII (THF pathway) (8 reactions)
- pentose phosphate pathway (oxidative branch) II (2 reactions)